Organism: Cryptosporidium parvum Iowa II
Source: Library of Apicomplexan Metabolic Pathways (LAMP)

Enzymes:
- Long chain beta-keto reductase; EC Number: 1.1.1.330; Gene id: cgd3_2370
- Long chain trans-2,3-enoyl-CoA reductase; EC Number: 1.3.1.93; Gene id: cgd2_1200
- Elongase; EC Number: 2.3.1.199; Gene id: cgd8_4630
- Diacylglycerol O-acyltransferase; EC Number: 2.3.1.20; Gene id: cgd2_1090
- Diacylglycerol O-acyltransferase; EC Number: 2.3.1.20; Gene id: cgd6_260
- Fatty-acyl-CoA thioesterase I; EC Number: 3.1.2.2; Gene id: Missing in annotation
- 3-hydroxy acyl-CoA dehydratase; EC Number: 4.2.1.134; Gene id: cgd3_2150
- Long-chain-fatty-acid-CoA-ligase; EC Number: 6.2.1.3; Gene id: cgd3_640
- Long-chain-fatty-acid-CoA-ligase; EC Number: 6.2.1.3; Gene id: cgd4_3400
- Long-chain-fatty-acid-CoA-ligase; EC Number: 6.2.1.3; Gene id: cgd5_3200
- Cytosolic acetyl-CoA carboxylase (ACCase2); EC Number: 6.3.4.14; 6.4.1.2; Gene id: cgd8_3680
- Acyl-CoA binding protein; EC Number: none; Gene id: cgd1_1140

The pathway described above is: Fatty acid elongation via elongase pathway of ER

There are two different types of fatty acid elongation takes place in different organisms. These elongation pathways use Coenzyme-A as acyl carrier rather than acyl carrier protein (ACP) as in fatty acid synthesis systems FAS I and FAS II. The first type, mitochondrial fatty acid elongation is the reversal of fatty acid oxidation. This utilises acetyl-CoA as a substrate and extends the chain length of fatty acids with two carbons. This process acts mainly on acyl-CoA shorter than C16. The second process is the elongation pathway of endoplasmic reticulum, which is present in plants, mammals, yeast and other lower eukaryotes. This is a four-step reaction each catalysed by individual enzymes. These enzymes are beta-ketoacyl-CoA synthase, beta-ketoacyl-CoA reductase, beta-hydroxyacyl-CoA dehydratase and trans-2-enoyl-CoA reductase. This pathway mainly acts with acyl-CoA of chain length C16 or larger and important in the generation very long chain fatty acids. This process utilises malonyl-CoA rather than acetyl-CoA for chain elongation. The first enzyme which leads to condensation of malonyl-CoA with acyl-CoA (beta-ketoacyl-CoA synthase) is also called as elongase. There is a single elongase gene in Cryptosporidia as opposed to three different elongase genes in yeast and Coccidia such as Toxoplasma gondii with different substrate specificities. In addition to fatty acid elongation, fatty acid salvage has also been included to this pathway. The fatty acids salvaged from host with the action of acyl-CoA binding proteins (ACBP) can be converted to triacylglycerides with the action of ER-localised enzymes diacylglycerol O-acyltransferase (DGAT) and can be stored in lipid bodies.

Sources and fates of metabolites:
- substrate Fatty acid (upto C16), from Host
- product Long-chain Fatty acid, used in Phosphatidylethanolamine and phosphatidylserine metabolism
- substrate Acetyl-CoA, from Pyruvate metabolism
- product Acyl-CoA, used in GPI anchor biosynthesis
- substrate Diacylglycerol, from Phosphatidylethanolamine and phosphatidylserine metabolism, Inositol phosphate metabolism
- product Triacylglycerol, used in Recycling of phospholipids, Storage in lipid bodies
- substrate CoA, from CoA biosynthesis
